Cc2d1a Loss of Function Disrupts Functional and Morphological Development in Forebrain Neurons Leading to Cognitive and Social Deficits.
GO-CAM causal activity model. Organism: Mus musculus.

Steps, upstream to downstream:
1. activity of Cc2d1a [mutant phenotype: PMID 26826102]
   is causally upstream of or within step 2 (regulation of respiratory gaseous exchange) [mutant phenotype: PMID 26826102]

2. regulation of respiratory gaseous exchange
   occurs in: neuron [PMID 26826102]; brainstem [PMID 26826102]

3. activity of Cc2d1a [mutant phenotype: PMID 26826102]
   is causally upstream of or within step 4 (dendrite arborization) [mutant phenotype: PMID 26826102]

4. dendrite arborization
   occurs in: neuron [PMID 26826102]; forebrain [PMID 26826102]
   part of: social behavior [PMID 26826102]

5. activity of Cc2d1a [mutant phenotype: PMID 26826102]
   is causally upstream of or within step 6 (apical dendrite arborization) [mutant phenotype: PMID 26826102]

6. apical dendrite arborization
   occurs in: neuron [PMID 26826102]; hippocampus [PMID 26826102]
   part of: long-term synaptic potentiation (part of learning or memory) [PMID 26826102]

Gene products: Cc2d1a